Sarafloxacin
KEGG drug group DG01216

## Class
* Antibacterial
* DG01550  Quinolone
* DG01549  Fluoroquinolone

## Members
* D08506  Sarafloxacin (INN)
* D05802  Sarafloxacin hydrochloride (USAN)
